Caption: Engineering a xylose-to-L-lactic acid homofermentative pathway (1.2 mole xylose = > 2 mole L-lactic acid). Genes encoding important enzymes are indicated by italics. The relevant gene encoding enzymes are: pdh, pyruvate dehydrogenase complex (engineered for anaerobic expression in a previous study); pta, phosphotransacetylase; adhE, alcohol dehydrogenase; ackA, acetate kinase; ldhA, D-lactate dehydrogenase; ldhL, L-lactate dehydrogenase (expressed from ldhA promoter); pflB, pyruvate formate lyase; frdABCD, fumurate reductase. The abbreviated metabolic intermediates are: GAP, glyceraldehyde-3-phosphate; PEP, phosphoenol pyruvate. The stop sign indicated the relevant gene was deleted.
Paper: Homofermentative production of optically pure L-lactic acid from xylose by genetically engineered Escherichia coli B. Jinfang Zhao, et al. Microb Cell Fact. 2013;12:57-57. PMC3693985, F1
Pathway figure: Engineering a xylose-to-L-lactic acid homofermentative pathway (1.2 mole xylose = > 2 mole L-lactic acid)
